# LIX1L
Organism: Homo sapiens
Identifier: Q8IVB5
Protein name: LIX1-like protein

Regulation collected from pathway and interaction resources:
1. AR (Androgen receptor) regulates transcription of LIX1L [HTRIdb; PMID 20610535]
2. hsa-miR-21* targets the mRNA of LIX1L [miRTarBase; PMID 34221869]

Intercellular roles and location: intracellular